Pathway figure: Notoamide biosynthetic pathway
Paper: Evolution of natural product biosynthesis in the bicyclo[2.2.2]diazaoctane containing fungal indole alkaloids. Amy E. Fraley, et al. FEBS J. ;287(7):1381-1402. PMC7317620, F3

Caption: Notoamide biosynthetic pathway. The pathway includes nonribosomal peptide synthetase (NRPS) NotE, prenyltransferases NotF and NotC, putative hydroxylase NotG, a proposed but unidentified intramolecular Diels-Alderase, and flavin-dependent monooxygenases NotB and NotI. Prenyl group numbering distinguishes the reverse and normal prenyltransferases. NotE requires nicotinamide adenine dinucleotide phosphate (NADPH) cofactor for catalysis, while NotB and NotI require flavin adenine dinucleotide (FAD) and the reduced NAD(P)H cofactor. NotF catalyzes reverse prenylation of the indole C2 position and NotG normal prenylates the indole ring with prenyl groups provided by dimethylallyl pyrophosphate (DMAPP).
